1,3-beta-glucan synthase component FKS3 (FKS3, YMR306W, UniProt Q04952); also called 1,3-beta-D-glucan-UDP glucosyltransferase, FK506 sensitivity protein 3

Organism: Saccharomyces cerevisiae S288C
EC: 2.4.1.34
Location: Mitochondrion. Membrane; Multi-pass membrane protein (Potential)
General function: Involved in 1,3-beta-D-glucan synthase activity
Specific function: Required for spore wall assembly

Pathways
Starch and sucrose metabolism (PW002481); Starch and sucrose metabolism (ec00500)

Reactions
1,3-beta-D-Glucan + Uridine 5'-diphosphate <=> Uridine diphosphate glucose + 1,3-beta-D-Glucan

Metabolites
Uridine diphosphate glucose; Uridine 5'-diphosphate; UDP-D-glucose; 1,3-beta-D-Glucan

Gene Ontology
Component: 1,3-beta-glucan synthase complex; cell part; membrane; macromolecular complex; protein complex
Function: catalytic activity; transferase activity; transferase activity, transferring glycosyl groups; UDP-glycosyltransferase activity; UDP-glucosyltransferase activity; 1,3-beta-glucan synthase activity
Process: polysaccharide metabolic process; glucan metabolic process; cellular glucan metabolic process; beta-glucan metabolic process; 1,3-beta-glucan metabolic process; 1,3-beta-glucan biosynthetic process; metabolic process; primary metabolic process; carbohydrate metabolic process

References
PMID 9169872, PMID 14576278, PMID 16823961, PMID 17158736, PMID 19756047